MNXR201806: reaction in the MetaNetX namespace

Reaction: A[3'-5']pG[3'-5']pAp[3'] (MNXM1377793) + H(+) (MNXM1) = 3',3',3'-cAAG (MNXM747362) + H2O (WATER)
Mass and charge balanced.

The same reaction in each source database:
- Rhea 72867: 3',3',3'-cAAG + H2O = A[3'-5']pG[3'-5']pAp[3'] + H(+)
